MARK4 (MAP/microtubule affinity-regulating kinase 4)
Signalling relations curated in SPIKE. Organism: Homo sapiens.

Interacts with: TUBB (Y2H) [PMID 17145710]; YWHAH (Y2H) [PMID 14676191, 17145710]; YWHAE (Y2H) [PMID 17145710]; YWHAZ (Y2H) [PMID 17145710]; STK11 (Y2H) [PMID 14676191, 17145710]; TUBG1 (Y2H) [PMID 14594945, 17145710]; TUBB2A (IP) [PMID 16189514]; CDC42 (Y2H) [PMID 17145710]; MAP4 (IP) [PMID 16189514]; HPS6 (IP) [PMID 16169070]; PNMA1 (Y2H) [PMID 14676191, 17145710]; PRKCI (Y2H) [PMID 14676191, 17145710]; PRNP [PMID 18482256]; PARD6A (Y2H) [PMID 17145710]